Polypeptide chain elongation in Buchnera aphidicola subsp. Schizaphis graminum (strain Sg)

Class: Protein biosynthesis

Member: Elongation factor P, gene efp (BUsg_021), UniProt Q8KA80
  Location: Cytoplasm
  Function: Involved in peptide bond synthesis. Alleviates ribosome stalling that occurs when 3 or more consecutive Pro residues or the sequence PPG is present in a protein, possibly by augmenting the peptidyl transferase activity of the ribosome. Modification of Lys-34 is required for alleviation.
  Evidence for the pathway: by sequence model
